Kinase: BTK (Bruton tyrosine kinase)
Species: Homo sapiens
Database: PhosphoSitePlus kinase-substrate dataset
Notation: residue and position, then seven residues on each side, with modifiable residues in lower case

Substrates (12):
- TIRAP (TIR domain containing adaptor protein): Y106 AAQDLVSyLEGSTAS in TIR_2 (in vitro); Y86 SSRWSKDyDVCVCHS (in vitro); Y187 SGLSRAAyPPELRFM in TIR_2 (in vitro)
- ITK (IL2 inducible T cell kinase): Y180 ETVVIALyDyQtNDP in SH3_1 (in vitro)
- BMX (BMX non-receptor tyrosine kinase): Y216 SSTSLAQyDSNSKKI (in vitro)
- GTF2I (general transcription factor IIi): Y248 EESEDPDyyQyNIQG (in vivo and in vitro); Y357 QSHVEDLyVEGLPEG in GTF2I (in vivo and in vitro); Y462 EAHPNDLyVEGLPEN in GTF2I (in vivo and in vitro)
- G3BP1 (G3BP stress granule assembly factor 1): Y40 FYGkNSSyVHGGLDs in NTF2 (in vivo)
- BTK (Bruton tyrosine kinase): Y223 LKKVVALyDyMPMNA in SH3_1 (in vitro, mouse kinase); Y223 LKKVVALyDyMPMNA in SH3_1 (in vivo and in vitro); Y551 RYVLDDEytsSVGSk in PK_Tyr_Ser-Thr (in vivo and in vitro)
- IKZF1 (IKAROS family zinc finger 1): S214 GRSYKQRssLEEHkE in zf-C2H2 (in vivo); S215 RSYKQRssLEEHkER in zf-C2H2 (in vivo)
- PLCG2 (phospholipase C gamma 2): Y753 ERDINSLyDVsRMyV (in vivo and in vitro); Y759 LyDVsRMyVDPsEIN (in vivo and in vitro); Y1217 LNNQLFLyDtHQNLR (in vivo)
- DDX41 (DEAD-box helicase 41): Y414 DVIQEVEyVkEEAKM (in vivo and in vitro)
- TP53 (tumor protein p53): S15 PsVEPPLsQEtFsDL in P53_TAD (in vivo and in vitro)
- NFKBIA (NFKB inhibitor alpha): Y305 FtEDELPyDDCVFGG (in vivo and in vitro); Y289 EsEDEEsyDtEsEFT (in vitro)
- TEC (tec protein tyrosine kinase): Y206 RLERGQEyLILEKND in SH3_1 (in vitro)
